Subunit: PIP4K2C
Organism: Homo sapiens

Complexes listed under this subunit:
- PIP4K2C x4 [PDB; PDB:2gk9, PDB:7qpn, PDB:7qie, PDB:8bq4]